MNXR155129: Assumed Passive Diffusion into Extracellular Space

Reaction: Malonic dialdehyde [side 1] = Malonic dialdehyde [side 2]
Mass and charge balanced. Transport between compartments.
Compounds:
- Malonic dialdehyde (MNXM1364526; biggM:CE0737), C3H3O2, charge -1, SMILES O=C[CH-]C=O

The same reaction in each source database:
- BiGG CE0737te (Assumed Passive Diffusion into Extracellular Space): Malonic dialdehyde [extracellular] = Malonic dialdehyde [cytosol]
- BiGG EX_CE0737_e (Exchange of Malonic Dialdehyde): Malonic dialdehyde [model boundary] = Malonic dialdehyde [extracellular]
- VMH CE0737te: malonic dialdehyde [cytosol] => malonic dialdehyde [extracellular]
